MNXR165396: tyrosine--tRNA ligase

Reaction: tRNA(Tyr) (MNXM1091294) + ATP (MNXM3) + L-tyrosine (MNXM76) = diphosphate (MNXM11) + AMP (MNXM728294) + L-Tyrosyl-tRNA(Tyr) (MNXM741214)
Not balanced or not checked.
EC numbers: 6.1.1.1 (tyrosine--tRNA ligase)

The same reaction in each source database:
- Rhea 10220: tRNA(Tyr) + L-tyrosine + ATP = L-tyrosyl-tRNA(Tyr) + AMP + diphosphate + H(+)
